Pathway figure: Signal transduction through activin receptors
Paper: Activin signaling as an emerging target for therapeutic interventions. Kunihiro Tsuchida, et al. Cell Commun Signal. 2009;7:15-15. PMC2713245, F1
Possible Homo sapiens genes, matched automatically to the figure's text: GDF11, SMAD6, SMAD7, SMAD2, SMAD3, CTNNB1, SMAD4

Caption: Signal transduction through activin receptors. Activin, myostatin and GDF11 signal through type II and type I serine/threonine kinase receptors. Type IIR is the principal ligand binding receptors, and ligand/typeIIR complexes recruit and associate with type IR. Type IR is phosphorylated and activated by type IIR kinase. Smad2 and 3, activin/TGF-β specific Smads, are phosphorylated by activated type IR. In the nucleus, Smad2/3/4 complexes regulate gene expression with additional transcriptional cofactors. Smad-independent pathway such as MAPK is also activated downstream of activin receptors. Inhibin acts antagonistic to activin by forming high affinity complexes with ActRII and betaglycan. Follistatin, myostatin propeptide and receptor ectodomain inhibit the activities of activin and related factors in the extracellular space to prevent ligand/receptor interaction. Chemical type IR kinase inhibitors act in the cell to disrupt receptor/intracellular signaling.
